Complex: ITK-LCP2-PLCG1 complex
Species: Homo sapiens
Database: CORUM
Description: The authors speculate that SLP-76 may activate PLC-gamma-1 by regulating the ITK-mediated phosphorylation of PLC-gamma-1 at Tyr783.
Synonyms: SLP-76-PLC-gamma-1-ITK complex, alpha-TCR stimulated
Functions: signaling; phosphatidylinositol-mediated signaling
Cell line: Jurkat cells
Purification: coimmunoprecipitation
Reference: PMID 17148460

Subunits (3):
- ITK (IL2 inducible T cell kinase): Tyrosine-protein kinase ITK/TSK
- PLCG1 (phospholipase C gamma 1): 1-phosphatidylinositol 4,5-bisphosphate phosphodiesterase gamma-1
- LCP2 (lymphocyte cytosolic protein 2): Lymphocyte cytosolic protein 2
